Automatic matches of the figure's words to Homo sapiens gene names (unchecked): TFRC, ZFP36, SH3BP4, IREB2, ACO1, SLC40A1

Caption: Under iron deficiency, mammalian cells first activate the IRP1/2 pathway which brings iron into the cell from extracellular space, releases iron from intracellular stores, and reduces iron export. If iron deficiency is mild or short in duration, IRP1/2 are sufficient to restore iron balance. However, if after activation of IRP1/2, cellular iron levels are still low, iron conservation response is initiated through activation of TTP. TTP binds to the ARE in 3’UTR of target molecules and reduces cellular iron utilization through selective suppression of non-essential iron-consuming pathways. As a result, all iron that is available in the cell is used to support only those functions that are essential for survival.
Paper: When Less is More: Novel Mechanisms of Iron Conservation. Marina Bayeva, et al. Trends Endocrinol Metab. ;24(11):569-577. PMC4720524, F4
Pathway figure: When Less is More: Novel Mechanisms of Iron Conservation
